Text mining of the figure suggests these Homo sapiens genes: APC, UBE2S, CTNNB1, RNF6, TLE3, SIAH1, UBE2O

Caption: Ubiquitination-monitored regulation of the Wnt/β-Catenin pathway in colorectal cancer (CRC) cells. UBE2S coordinates with the E3 complex anaphase-promoting complex/cyclosome (APC/C) to mediate K11-linked ubiquitin polymer on β-Catenin, which prevents beta-transducin repeat containing E3 ubiquitin protein ligase (β-TrCP)-orchestrated degradation of β-Catenin. RING-type E3 ring finger protein 6 (RNF6) ubiquitinates the inhibitor of β-Catenin, transducin-like enhancer of split 3 (TLE3), for degradation, which enhances the transcriptional activity of β-Catenin. SIAH1 ubiquitinates Axin for degradation, and thus blocks β-TrCP-mediated recognition and degradation of β-Catenin. Arrows represent enhancement and T-bars represent inhibition.
Paper: The Role of Ubiquitination in Regulating Embryonic Stem Cell Maintenance and Cancer Development. Dian Wang, et al. Int J Mol Sci. 2019 Jun;20(11):2667. PMC6600158, F2
Pathway figure: Ubiquitination-monitored regulation of the Wnt/Beta-Catenin pathway in colorectal cancer (CRC) cells
